Mdfi overexpression promoted C2C12 cell differentiation and positively modulated fast-to-slow-twitch muscle fibers transformation
Mdfi Promotes C2C12 Cell Differentiation and Positively Modulates Fast-to-Slow-Twitch Muscle Fiber Transformation. Bo Huang, et al. Front Cell Dev Biol. 2021;9:605875. PMC7862576, F7

Mdfi overexpression promoted C2C12 cell differentiation and positively modulated fast-to-slow-twitch muscle fibers transformation. We constructed a Mdfi-overexpressing C2C12 cell line by the CRISPR/Cas9 system. During C2C12 myogenic development, Mdfi promotes the differentiation of C2C12 cells by upregulating the expression of Myod, Myog, and Myosin. Mdfi positively modulated fast-to-slow-twitch muscle fibers transformation by upregulating the mRNA levels of Myod, Camk2b, and its downstream genes, such as Pgc1a, Pdk4, Cs, Cox4, Acadm, Acox1, Cycs, and Atp5a1. In addition, the calcium signaling pathway was the most significant in C2C12 cells with Mdfi-OE. We also systematically established regulatory networks and identified hub genes in them. Their regulation mechanism in Mdfi regulation of C2C12 cell differentiation and the muscle fiber type transformation warrants further investigations.

Automatic matches of the figure's words to Homo sapiens gene names (unchecked): MDFI, CAMK2B, PDK4, CS, TNNI1, GNG2, ACADM, MB, ACOX1, CYCS, GAS6, F5, ALDOA
